Rhodovibrin (cpd14609) in ModelSEED biochemistry

formula C41H60O2, charge 0, mass 584.0; SMILES COC(C)(C)C/C=C/C(C)=C/C=C/C(C)=C/C=C/C(C)=C/C=C/C=C(C)/C=C/C=C(C)/C=C/C=C(\C)CCCC(C)(C)O; InChIKey CGEVWQFVGBQXOA-WQMGISBJSA-N

KEGG C15878; MetaCyc CPD-12613

Formed in:
- H2O + Anhydrorhodovibrin <=> Rhodovibrin (rxn07353, EC 4.2.1.131)
- H2 + Hydroxyspirilloxanthin => Rhodovibrin (rxn07354, EC 1.14.99.-)
Consumed in:
- Rhodovibrin <=> 2 H+ + Hydroxyspirilloxanthin (rxn15685, EC 1.3.99.27)
- Rhodovibrin + Acceptor <=> Hydroxyspirilloxanthin + Donor-H2 (rxn22019)